Organism: Acidithiobacillus ferrooxidans (strain ATCC 23270 / DSM 14882 / CIP 104768 / NCIMB 8455) (Ferrobacillus ferrooxidans (strain ATCC 23270))

Sub-pathway: riboflavin from 2-hydroxy-3-oxobutyl phosphate and 5-amino-6-(D-ribitylamino)uracil
Step 1 of 2: 6,7-dimethyl-8-ribityllumazine synthase, gene ribH (AFE_0300), UniProt B7J444, EC 2.5.1.78
  (2S)-2-hydroxy-3-oxobutyl phosphate + 5-amino-6-(D-ribitylamino)uracil = 6,7-dimethyl-8-(1-D-ribityl)lumazine + phosphate + 2 H2O + H(+) [RHEA:26152]
  Evidence for the pathway: by sequence model

Pathway: riboflavin biosynthesis (cofactor biosynthesis) in Acidithiobacillus ferrooxidans (strain ATCC 23270 / DSM 14882 / CIP 104768 / NCIMB 8455) (Ferrobacillus ferrooxidans (strain ATCC 23270)).
